A lipid-related gene of Danio rerio (LIPID MAPS Proteome Database).

GO function: prostaglandin-E synthase activity (IMP)
GO process: cell migration involved in gastrulation (IMP); metabolic process (IMP)
Domains: Membrane associated eicosanoid/glutathione metabolism-like domain; Membrane-associated, eicosanoid/glutathione metabolism (MAPEG) protein

Name of this entry: ptges, prostaglandin E synthase (Danio rerio).